coagulation factor IXa
EC 3.4.21.22
Class: Hydrolases > Acting on peptide bonds (peptidases) > Serine endopeptidases
Also called: activated Christmas factor; blood-coagulation factor IXa; activated blood-coagulation factor IX; autoprothrombin II; blood platelet cofactor II; activated blood coagulation factor XI

[Reaction]
* Selective cleavage of Arg!Ile bond in factor X to form factor Xa

[Comment]
* A chymotrypsin homologue, and one of the gamma-carboxyglutamic acid-containing blood coagulation factors. The proenzyme factor IX is activated by factor XIa. In peptidase family S1 (trypsin family)

[Orthologs]
* coagulation factor IX (Christmas factor) (F9, K01321): human F9

[History]
* EC 3.4.21.22 created 1978

[References]
* Fujikawa K and Davie EW. Bovine factor IX (Christmas factor). Methods Enzymol 45:74-83 (1976) PMID:1012029
* Davie EW et al. The role of serine proteases in the blood coagulation cascade. Adv Enzymol Relat Areas Mol Biol 48:277-318 (1979) PMID:367103
* Link RP and Castellino FJ. Kinetic comparison of bovine blood coagulation factors IXa alpha and IXa beta toward bovine factor X. Biochemistry 22:4033-41 (1983) PMID:6412750
* Cho K et al. Active-site mapping of bovine and human blood coagulation serine proteases using synthetic peptide 4-nitroanilide and thio ester substrates. Biochemistry 23:644-50 (1984) PMID:6370301
